EMG1 (SGD:S000004176)
GO-CAM causal activity model. Organism: Saccharomyces cerevisiae S288C.

Annotated activities:
- EMG1 acts in endonucleolytic cleavage in 5'-ETS of tricistronic rRNA transcript (SSU-rRNA, 5.8S rRNA, LSU-rRNA) [mutant phenotype: PMID 15590835]
- EMG1 acts in ribosomal small subunit biogenesis [mutant phenotype: PMID 11694595]
- EMG1 acts in endonucleolytic cleavage in ITS1 to separate SSU-rRNA from 5.8S rRNA and LSU-rRNA from tricistronic rRNA transcript (SSU-rRNA, 5.8S rRNA, LSU-rRNA) [mutant phenotype: PMID 15590835]
- EMG1 acts in rRNA base methylation [mutant phenotype: PMID 20972225]
- EMG1 acts in rRNA processing [mutant phenotype: PMID 11694595]
- EMG1 acts in endonucleolytic cleavage to generate mature 5'-end of SSU-rRNA from (SSU-rRNA, 5.8S rRNA, LSU-rRNA) [mutant phenotype: PMID 15590835]
- EMG1 has rRNA (pseudouridine) methyltransferase activity [sequence orthology: PMID 20972225]
Other statements:
- EMG1 (located in cytoplasm) [high throughput direct assay: PMID 11914276]
- EMG1 (located in nuclear microtubule) [direct assay: PMID 11935223]
- EMG1 (located in nuclear periphery) [direct assay: PMID 25817432]
- EMG1 (located in nucleolus) [direct assay: PMID 15590835]
- EMG1 (located in nucleus) [direct assay: PMID 11935223]
- EMG1 (part of 90S preribosome) [high throughput direct assay: PMID 12150911]
- EMG1 (part of small-subunit processome) [direct assay: PMID 15590835]
- rRNA (pseudouridine) methyltransferase activity